Simplified overview of the vitamin D/VDR signaling pathway
Vitamin D in Cutaneous T-Cell Lymphoma. August-Witte Feentved Ødum, et al. Cells. 2024 Mar;13(6). PMC10969440, F1

Simplified overview of the vitamin D/VDR signaling pathway. PM, plasma membrane; VDR, vitamin D receptor; RXR, retinoid X receptor; VDRE, vitamin D response element
